fatty acid biosynthesis initiation (type II)

Organisms with evidence: Arabidopsis thaliana, Brassica napus, Pisum sativum
Source: PlantCyc 17.0

Reaction steps:
1. acetyl-CoA + a [carboxyl-carrier protein dimer]-N6-carboxybiotinyl-L-lysine => malonyl-CoA + a [biotin carboxyl-carrier-protein dimer]-N6-biotinyl-L-lysine (EC 2.1.3.15; RXN0-5055)
   no enzyme is linked to this step in the database
2. malonyl-CoA + ACP => coenzyme A + a malonyl-[acp] (EC 2.3.1.39; MALONYL-COA-ACP-TRANSACYL-RXN)
   enzyme: [acyl-carrier protein] S-malonyltransferase [Brassica napus], encoded by Fab D; evidence: PMID 9762909. Note: The only plant malonyl-CoA:ACP transcylase was cloned by using the E.coli homolog sequence. The Brassica napus protein was shown able to functional complement the E.coli fab D mutant.
   enzyme: malonyl-CoA:ACP transacylase [Pisum sativum], gene not recorded
3. acetyl-CoA + a malonyl-[acp] + H+ => an acetoacetyl-[acp] + coenzyme A + CO2 (EC 2.3.1.180; 2.3.1.180-RXN)
   no enzyme is linked to this step in the database

Genes (1): Fab D

Identifier: PWY-4381
Pathway class: Fatty Acid Biosynthesis Initiation
Part of: superpathway of fatty acid biosynthesis II (plant)
Expected taxonomic range: Bacteria; Eukaryota
References: PMID 15215578, 12624762, 1328217, 14660674

Summary:
Plant fatty acids are synthesized mainly in leaf mesophyll cells, seeds, and oil-accumulating fruits. The process occurs mainly in plastids, although mitochondria are also capable of synthesizing fatty acids [PMID 14660674]. The initial condensation of an acetyl group and a malonyl group to give rise to acetoacetyl-ACP is carried out by the condensing enzyme β-ketoacyl-[acp] synthase III. This plant enzyme specifically uses a malonyl-[acp] and acetyl-CoA. There is no evidence for the existence of a other enzymes capable of using acetyl-ACP, as seen in bacteria (see superpathway of fatty acid biosynthesis initiation) [PMID 12624762]. acetyl-CoA carboxylase complex is the controlling point for the flux of carbon into lipids. It is a biotin-containing multi-enzyme complex with two activities, biotin carboxylase and carboxyl transferase, catalyzing two half reactions condensing HCO3- with acetyl-CoA to yield malonyl-CoA: 1) a [biotin carboxyl-carrier-protein dimer]-N6-biotinyl-L-lysine + hydrogen carbonate + ATP => phosphate + a [carboxyl-carrier protein dimer]-N6-carboxybiotinyl-L-lysine + ADP + H+ (biotin carboxylase) 2) acetyl-CoA + a [carboxyl-carrier protein dimer]-N6-carboxybiotinyl-L-lysine => malonyl-CoA + a [biotin carboxyl-carrier-protein dimer]-N6-biotinyl-L-lysine (carboxyl transferase) Plants generally have two isoforms of acetyl-CoA carboxylase, the heteromeric form and the homomeric form. The heteromeric form (seen here) is plastid-localized and is involved in fatty acid biosynthesis. The homomeric form is cytosolic and is involved in very-long-chain fatty acid biosynthesis and synthesis of flavonoids.
